Differential Intrahepatic Phospholipid Zonation in Simple Steatosis and Nonalcoholic Steatohepatitis
Differential Intrahepatic Phospholipid Zonation in Simple Steatosis and Nonalcoholic Steatohepatitis. Julia Wattacheril, et al. PLoS One. 2013;8(2):e57165. PMC3581520, Figure 1

Dietary choline is converted to phosphocholine by the actions of choline kinase (CHK), and then reacted with cytidine triphosphate (CTP) to form cytidine diphosphocholine (CDP-choline). Choline/ethanolaminephosphotransferase (CEPT) catalyzes the final step in PC biosynthesis by reacting sn-1,2-diacylglycerols (DAGs) with CDP-choline to form PCs. The second major pathway for PC biosynthesis involves three sequential methylation reactions of phosphatidylethanolamines (PE) with S-adenosylmethionine (SAM) by the actions of phosphatidylethanolamine N-methyltransferase (PEMT). The acyl distribution and composition of fatty acids (FAs) within each PC is continually modified by the actions of multiple phospholipases (primarily A1 and A2 isoforms) and lysophosphatidylcholine acyltransferases (LPCAT1-4). The PCs synthesized by either pathway are readily converted into TAG.

Possible Homo sapiens genes, matched automatically to the figure's text: PEMT, CHKB, CHKA, PC, LPCAT4, LPCAT1, LPCAT2, LPCAT3
